Type: protein
Organism: Homo sapiens

Targets:
1. [this protein] up-regulates the activity of DDX58 by polyubiquitination. PMID 17392790
2. [this protein] destabilizes AMFR by polyubiquitination. PMID 24810856
3. [this protein] destabilizes KLF5 by polyubiquitination. PMID 21542805
4. [this protein] destabilizes MAVS by polyubiquitination at Lys7, Lys10. PMID 22626058
5. [this protein] destabilizes ZFHX3 by polyubiquitination. PMID 22452784
6. [this protein] up-regulates the activity of DDX58 by ubiquitination at Lys172. PMID 24493797
7. [this protein] up-regulates the activity of ZC3HAV1 by ubiquitination. PMID 28060952
8. [this protein] down-regulates the quantity of ERG by ubiquitination. PMID 27626314
9. [this protein] down-regulates the activity of FBXW7 by ubiquitination at Lys412. PMID 31186535
10. [this protein] destabilizes GPI by ubiquitination. PMID 24810856
11. [this protein] destabilizes SFN by ubiquitination. PMID 12075357

Regulator: TRIM25
Identifier: Q14258
Protein name: E3 ubiquitin/ISG15 ligase TRIM25